Organism: Arabidopsis thaliana
Assembly: Heterodimer

Components:
BAK1 (BRASSINOSTEROID INSENSITIVE 1-associated receptor kinase 1, UniProt Q94F62), 1 copy
BIR2 (Inactive LRR receptor-like serine/threonine-protein kinase BIR2, UniProt Q9LSI9), 1 copy

EC: 2.7.11.1, 2.7.10.1
Rhea reactions: RHEA:17989, RHEA:46608, RHEA:10596
Evidence: biological system reconstruction evidence based on inference from background scientific knowledge used in manual assertion (ECO:0005547)
References: PMID 24388849, PMID 30806640, PMID 24556575

Complex: BAK1-BIR2 complex, negative regulator of pattern‑triggered immune signalling
Complex Portal accession: CPX-26788

Negative regulator of pathogen-associated molecular pattern (PAMP)-triggered immunity and cell death responses. BIR2 constitutively associates with BAK1 at the plasma membrane in the absence of ligands to prevent the latter's recruitment into pattern recognition receptor (PRR) complexes. PRRs are cell surface receptors that detect conserved PAMPs. By sequestering BAK1 under resting conditions, the complex restricts premature PRR-co-receptor assembly and suppresses basal immune activation. Upon PAMP perception by ligand-binding PRRs, the complex dissociates from BAK1, enabling formation of active PRR-BAK1 receptor complexes (see CPX-26777; CPX-26778) and initiation of pattern-triggered immune signalling.

Properties: BAK1 transphosphorylates of BIR2 may also differentially regulate additional PPIs independent of pathogen-sensing.

Gene Ontology: plasma membrane (GO:0005886); defense response (GO:0006952); negative regulation of defense response to bacterium (GO:1900425)